A KEGG ortholog group

Pathways:
- NF-kappa B signaling pathway (map04064)
- RIG-I-like receptor signaling pathway (map04622)
- Influenza A (map05164)

Functional classification:
- KEGG Orthology (KO) > Brite Hierarchies > Protein families: genetic information processing > Ubiquitin system
- Enzymes > 2. Transferases > 2.3  Acyltransferases > 2.3.2  Aminoacyltransferases > 2.3.2.27  RING-type E3 ubiquitin transferase
- Ubiquitin system > Ubiquitin ligases (E3) > Single Ring-finger type E3 > TRIM/RBCC proteins

The ortholog described above: tripartite motif-containing protein 25
KEGG ortholog K10652
Symbol: TRIM25, EFP
EC: 2.3.2.27

Genes in model organisms:
- Homo sapiens (human): TRIM25
- Mus musculus (house mouse): Trim25, Trim80
- Rattus norvegicus (rat): Trim80, Trim25
- Danio rerio (zebrafish): LOC141380604, trim25, trim25l

References:
- Inoue S et al. Genomic binding-site cloning reveals an estrogen-responsive gene that encodes a RING finger protein. Proc Natl Acad Sci U S A 90:11117-21 (1993) PMID:8248217
- Uchil PD et al. TRIM E3 ligases interfere with early and late stages of the retroviral life cycle. PLoS Pathog 4:e16 (2008) doi:10.1371/journal.ppat.0040016
- Gack MU et al. TRIM25 RING-finger E3 ubiquitin ligase is essential for RIG-I-mediated antiviral activity. Nature 446:916-920 (2007) doi:10.1038/nature05732
